A biochemical reaction

[Equation]
ATP + L-Ribulose <=> ADP + L-Ribulose 5-phosphate

[Compounds]
  ATP (C00002, C10H16N5O13P3)
  ADP (C00008, C10H15N5O10P2)
  L-Ribulose (C00508, C5H10O5)
  L-Ribulose 5-phosphate (C01101, C5H11O8P)

[Substrate-product pairs]
  ATP / ADP (RC00002)
  L-Ribulose / L-Ribulose 5-phosphate (RC00538)

[Pathways]
  Pentose and glucuronate interconversions (map00040)
  Metabolic pathways (map01100)

The reaction described above: ATP:L-ribulose 5-phosphotransferase
KEGG reaction R02439

[Enzymes]
  ribulokinase (EC 2.7.1.16)

[Orthologs]
  L-ribulokinase (araB, K00853): E. coli araB
  ribulokinase (K24707)

[Cross-references]
  RHEA: 22075
